Chro (Chromator) (part 2 of 2)
Drosophila melanogaster, DroID transcription factor to gene interactions

Targets from modENCODE-24-JAN-11, continued:
glo CG9643 Npc1a FBgn0262742 dlp CG8399 Rac1 EMC5 FBgn0039450 Kcmf1 CG9933 CG5466 Daao1 Crz Dip-C CG14969 ais CG13083 CG34140 Rbcn-3B IntS3 Asciz CG7099 rno nonA-l
Rtnl2 orb veli Ns4 ics mbo CG4424 dnc DnaJ-H CG33702 HP1D3csd wgn Got1 CG7011 CG32187 barr CG10505 janA raptor Shal snRNP-U1-70K Mekk1 CG32452 a Prx6c
Rpn7 CG14480 sky CG5823 pasi2 CG34117 PolZ1 CR34254 CG13319 CG1620 CG9967 CG10254 ena mRpS18C CG9641 PolA1 CG5569 robl37BC MED1 Lcp3 Mob2 DIP-iota CG17726 14-3-3zeta bel
CG6765 Ziz Nf-YC CAH3 Ada3 CG7379 SPoCk bmm CG33784 CG12713 alt CG7987 unc-104 Stt3A omd CG9577 Rpt6R Gmppa Glys Tsr1 COX4L CG1142 RpS27 mthl2 CG18596
CG3309 SLIRP1 SLC5A11 CG4239 CG11286 Xxylt Rack1 Sec22 D19B CG4984 trem AlaRS-m RpL3 CG7194 Prosalpha3 CG1503 Sap-r Snx6 Gip vir-1 okr Parg Set8 CG3726 et
Cdk7 Sbat CG9839 MESR6 Naus Septin5 corolla CG3548 RabGGTb CG5828 TBPH CG31633 Ciz1 ry Prosalpha1R CG7054 Rbp1 CG13077 mtTFB2 Top3alpha CG17600 prtp Oseg6 FBgn0050007 Polr3A
FBgn0035195 gammaCOP Dis3l2 SMC2 RIOK1 CG5116 Pi3K59F IleRS-m CG42324 rux Alg3 Karl Hecw SmE Pde11 dos Mtr3 CG14210 MBD-like Alg13 thoc7 Pp2B-14D CG4630 CG3253 CG3021
Nepl21 Myt1 Dph1 CG1965 FBgn0000409 Srlp Cep97 PLCXD CG7903 CG42633 CG6429 mRpL3 CG32276 CG4612 eIF2Bepsilon Syx16 CG12084 Rac2 Nup50 CG1529 CG14795 CG15435 CG5096 Usp15-31 RfC3
CG10077 CG33635 ND-49 CG12115 Fdx1 m-cup CG10365 Ipo9 SA1 pyx CG14502 Plp CG12608 jdp tws dod CG17078 PCID2 Cyt-c1 CaMKII vari Cap-H2 Taf12 Akt CG1647
fbl onecut CG9775 Tsp42Ee CG12194 PHDP drk PMP34 CG12025 CG11050 mon2 mRpL13 fand CG33679 Prx5 dmt RpL14 mh jvl pan Msh6 CG42566 mRpL15 CG5697 CG8839
S6kII Dnz1 Liprin-beta CG2021 CG5003 sol gnu CG6000 Fbw5 Gk1 CG14341 CG12926 CG31495 CG7102 Uxt crb FBgn0031821 Pomp Exn Ndae1 CG13314 CG32373 Su(z)12 CG15695 qkr54B
Tsen34 pen-2 Liprin-alpha mTerf5 ND-24 lmgB CG11601 Dus4 Nup44A eEF1gamma BOD1 CG7963 CG10286 PlexB CG10341 CG34112 brk Pfk Dlip3 TrxT Xe7 PCNA nmdyn-D7 CG13871 mRpL41
CG1636 Nle Oga pall Tip60 Hsp23 CG9018 ACOX1 Arp6 CG8814 CG32075 CG9875 CG13926 Syp CG1750 Coa8 CG7518 RIC-3 AP-2alpha CG31974 Khc CG13220 Rab4 CG13096 ClpX
RecQ4 Cp110 CG12822 Pak Gapvd1 Nepl16 Pldn cic CG13955 CG31344 CG34334 Spt-I Pka-R2 Tdrd3 Pex11c CG18336 Hsp70Aa CG16790 CalpC rgr Irc Surf1 Der-2 Sesn PI31
TM9SF4 Rh4 CG13692 Pgam5 gkt CG16743 CG7523 CG10631 meso18E Sptr CG5087 CG12134 CG14985 mRpL30 eIF3g1 osk Ndc80 dor CG31098 Hip1 PGAP2 Rheb CG13937 fok pav
fy CG34241 CG42268 Jon25Bi CheB93b Gr59e FBgn0030170 pck euc Tomosyn CG8155 GstD5 CG17717 CG17258 CG2926 fws CG9286 fal Poc1 CG31406 Pgi Drsl1 baf CG12118 botv
CG3803 wake CG34229 Slbp Isha Vha16-1 Ids CG5521 CG15533 CG10395 lectin-33A mEFTu2 Polr1E 128up SMC1 p24-1 CG11307 CG6484 dgt1 Vps52 Aos1 CG33506 Stip1 RpS3A CG3085
Clc Orc6 CG7849 CG17270 Nmnat Sem1 Cpes RpL24-like ACC ZnT41F Mos Ldaf1 Helz RpLP0 LysRS Hrd3 Shawn f CG15561 Tpc1 Coq8 pns CG8768 bon CG18335
CG10357 CG1951 Stt3B RpL26 ProRS-m CG1233 Hr78 Gss1 ND-B15 RhoGAP18B CG12384 lectin-28C mfr Sws1 DCTN3-p24 CG17187 CG13313 CG11417 ItgaPS5 IntS11 Pdrg1 CG32266 S6k RpL18 Spase22-23
Gss2 CG5390 CG32263 Tsp42Eq Hsp68 Vha55 Ranbp21 skd CG31038 bug Ehbp1 CG3918 Fancl CG14811 CG14931 Prx4 ppk8 Rbp1-like CG3651 blw Graf TfIIA-L Nf-YA PolE1 CG10903
Spn77Ba THADA su(sable) CG32202 Hsc20 tsr Torsin Boh1 CG5687 CG12659 CG7564 CG9114 lsn Acp95EF CG3907 Cdk2 CG14352 Dhfr cactin CG14645 mod(mdg4) sstn CG1024 Phf5a HemK1
HDAC4 Ctf4 CG31800 LSm3 CG13771 TyrRS-m Galphaq Reepl1 Pex12 Ptp61F CG5382 CG15047 Ak6 Lis-1 Agpat2 Tektin-C trio rdgA ppan SmD3 Nepl20 CG7582 CG31798 Phb1 galla-1
Plod ebd1 eEF1beta CG8036 CG3224 CG7006 CG32425 RpL5 feo CG11131 CG9215 CG13398 CG8509 cdm Vps26 DCTN2-p50 CG11825 PlexA CG5762 CG4364 tej Nup35 CG3663 Nsf2 CG13850
MED18 CG17574 Ant2 GstO1 Dyrk3 phr6-4 CG14893 CG14803 FBgn0050118 Ostgamma Lpt CG7201 Vlet Eh hang Glg1 CG8461 norpA whd Pngl AGO1 wcd CG13516 CG18749 mof
Trm1 sba Nnf1a Uqcc1 Tapdelta CG5808 sax Atox1 Mtp CG31251 UQCR-Q CG3500 CG7352 CG1910 Ggt-1 mbf1 CG14860 CkIalpha CG32454 CG34033 LeuRS-m Reps gny Myo95E CG8209
step CG3407 ACXD CG33460 cutlet grau CG12321 CG14511 Plzf CG10252 SelG Asator Arf6 Axn CG4511 Jhbp4 SamDC CG14441 Crk CG7950 CG10126 Polr2F CG3626 Drp1 CG15742
CG8230 CG9368 HP1b p Elp2 CG12560 CG14694 CG18628 bou Bicra CG31106 Acp63F CG32819 Spx IntS1 IleRS pch2 mmy CG8388 CG12974 CG11629 Nf1 Fie CG4281 RecQ5
msd1 Usp8 Frmd5 CG5880 Ptpmeg Ilk Rab27 CG2061 nmo CG1888 Lst8 Mkrn1 Mgtor Rpp14b dac BaraA1 Mst85C CG5112 CG15877 CG3529 exu SP Tes Son Hmgcl
unc-13 Glyat CG32473 CG15099 koi PolD2 Tmf TfIIB Sirt6 vir CG4440 Tim8 CG32161 CG6254 Acat2 CG2200 Pef CG32069 CG9008 CG7065 Coq7 CG11586 Creld CG5445 Dph4
ASPP RpL37A CG3356 Mettl2 Pgant7 CG9951 Taf7 chm CG14410 TTLL15 CG8944 CG6023 Srrm234 crc CG34228 Papss RpS28b CG18135 Rcd5 Nab2 CG12643 Raf CG5676 BTBD9 Nedd4
Trmt61 CG13760 ph-d brwl CG43897 mei-S332 Prp19 plx CG32808 dwg qm beta4GalT7 CG34021 rgn CG14221 CG6136 Hgsnat AnxB9 CG7457 CG18810 Mondo CG6891 Taz sordd2 Paf-AHalpha
AstA-R1 Rho1 abs CG17327 Vinc CG8369 CG2680 MTA1-like CG30428 Socs16D Slimp Su(P) CG13339 CG15892 FBgn0034732 CG14903 Abi cN-IIIB Gbeta5 Tom7 TfIIA-S Axs CG31220 CG3770 CG16896
Zpr1 Prosap CG11170 Dredd CG7656 Mcm7 Arfrp1 CG13510 CG8188 crp CG7115 RpS6 Dref spn-F Mon1 CG3857 CG33108 Coa7 CG6073 CG2224 CG17186 lva AgmNAT alpha-PheRS rump
CG13659 arx CG11961 CG8620 CG16736 mTTF CG9107 CG9289 Rala Nazo Chd1 Tsp86D Galk axed CR14798 MAGE eIF3a SF1 alpha-Est3 slx1 Bka Nup58 CG31698 CG13933 Dhdds
CG13982 Tbcb mri Sf3b6 ntc RpS21 CG42331 Phlpp osa Atf6 orion CG31465 nolo CG11560 sni Dronc Fpps CG7974 subdued Nipped-B Nt5b GNBP1 Map205 CG13326 FBgn0011571
Ptp99A Fpgs1 Snx1 CG1273 rho-7 FBgn0261548 nesd GXIVsPLA2 He CG14829 l(2)05714 CG3281 cyc MBD-R2 ATPsynO CG4293 CG15535 sbm RhoU FBgn0033059 Vhl ABCB7 CG33514 FBgn0019948 Dera
RagA-B CG31064 tgo CG13653 Zw10 CNBP Su(Tpl) alpha-Est8 CCKLR-17D3 CG8833 Zwilch bai COX7C GC2 fs(1)N hts CG34008 CG11608 CG17292 Swip-1 CG9547 CG32196 IscU MAPk-Ak2 Mbs
CG13868 phyl CG9813 sll Rif1 CG42233 CG11413 Rcc1 Pka-C3 CG5958 CG5731 wdb FBgn0040237 SNF4Agamma mRpL35 Rpt3R Lectin-galC1 sordd1 Spt20 Tengl3 Dhpr CG5882 PGAP3 CG2818 Inos
CG2540 CG5191 maf-S CG6865 siz CG30440 Naprt Ntf-2 viaf Atg7 Rsbp15 Prosbeta6 CG7988 Zn72D CG10068 RhoL ro RhoGAP71E Rab21 jp scpr-A TBC1d7 Bap60 CG4829 kek4
Polr1H CG7706 Sec15 fs(1)M3 sws CG8405 AIMP2 CG6094 CtsL1 RpL6 egr HipHop tral Gr5a Dp1 Sym CG11504 Lipt2 grsm CG3040 CG30273 Cpr62Ba phol CG8611 Saf-B
Rab30 Nrk lft Hakai Sry-alpha CG18011 CG1785 Polr3G Chc Ide Gpdh1 GATAd Lam swm mus304 Itgbn Arp5 CG4887 CG3769 CG9961 CG8312 Dolk SCCRO4 CG13197 CG13392
CG11842 Syn2 nod mbm CG30001 tut Sms Nna1 Atxn7 Acox3 CG1943 CG13086 CG4282 CG3625 MFS18 Bro Lap1 dare CG42375 lds RluA-2 CG33003 Ilp6 Cortactin sloth1
Su(var)3-3 Pbgs fs(1)Yb CG7694 Acsf2 CG10307 Wee1 CG11398 EMC6 Efr GlcAT-S CG3568 CG31668 FBgn0259704 Tm1 CG9922 CG34005 CG7879 CG31100 CG2076 msn RhoGAP16F CG30008 Cks30A CG6420
CG15399 pug CRMP sigmar CG8243 Roc1b Arpc3A CG1998 CG14840 PpV rdgB Rm62 AnxB10 RpL10Ab Utx CG15208 SmydA-6 Fur2 Ac78C Taf11 dpr2 Cpsf100 CG3611 Cul6 ftz-f1
Galt Rad17 acs CG1637 CG15404 CG5439 CR14033 Fim Orct2 Prosalpha1 qless Gmer FBgn0035411 Eato wuho TfIIFbeta Tpst CG8765 CG30491 CG15439 mRpL44 dgt2 CG10646 CG34105 CecA1
CG3337 CG7739 FBgn0036998 Sgp ApepP Muted Tango9 MFS10 bif ago CG31789 Smurf Galphao Gem3 Patronin Rpn5 CG18598 narya CG3552 CG7530 GstT1 RpS28-like CG30373 Gtpx Cyp4e2
FBgn0025286 Wdr33 CG31195 CG6621 Tsp42Ed CG6983 CG8187 Mpv17 Hexo1 CG15019 CG15445 CG6154 CG17683 CG33783 CG7728 CG34456 CG5065 rpk FBgn0032361 ReepA SKIP pds5 Mad Roe1 CR30374
Mlh1 a6 Rab19 Rpn6 CG31752 CG11655 CG10283 CG5781 CG5478 CG1701 CG42296 Magi PIG-B CCDC53 Usf Miro hebe eff CG34179 CG6553 CG7966 eIF6 CG10321 MFS15 aru
CG7506 eIF2alpha p120ctn Pof sty Src64B anchor Hsepi CG17834 ClC-b YME1L RhoGEF2 Npl4 cpa CG8314 Zip89B brun Idh3g Sdc CG14207 CG5776 Uba3 Dab l(3)07882 Vps20
CG3635 CG9727 CG1578 sktl CG17883 CG11902 Lk osi CG11178 CG13698 CG13175 dsh FBgn0053199 betaNACtes3 mEFG1 CG9331 eIF3d1 CG7453 Cf2 CG5196 LBR Ccdc58 Gclm Vps51 sip2
lncRNA:CR32368 RpL39 CG14671 CG2182 CG31743 Ctr1B CPT2 Gga CG42364 Adck1 CROT Mov10 alpha-Est1 mRRF2 CG5493 CG42676 Mfap1 CG12826 SsRbeta CG9628 CG3566 CG15412 CG2063 psq Ufd4
I-2 att-ORFB CG4968 CG8010 mRpS14 Naa40 Rlb1 CG12783 CG17597 CG3335 IFT52 CG3308 H Mpcp2 Atg16 Nopp140 CCT1 CG14618 CG2811 Slc25A46a Lrpprc2 mute trsn CG3294 CG34396
lilli ctp Met Tom40 CG10209 CG17996 MED25 Asx RhoGAP68F drongo CG32544 mdy Meics CG4455 Dip-B GstO2 Ppt2 Gem4b spoon Gale CG4678 CG14451 CG31457 Ubi-p5E asun
CG7101 CG13690 Nop56 Polr2C Ptpa HisRS mthl9 alphaTub84D RNASEK CG34149 pst CG4611 mtm CG6761 CG31342 CG12099 CG31826 cbt CG8516 Csl4 Kdm3 CG4615 IntS12 CG2604 cta
EMC10 Gyf CG32809 Prp16 CG6800 PIG-C GstE13 Tgi rumi Mtpalpha Tbp Ipk2 Ku80 CG31278 HIP EcR CG30096 Etfb CG40298 Rcd4 REPTOR VhaM9.7-c Pdk Atet Hydr1
Sap30 Sec24AB Trax Veneno CG11200 CG17650 CG12592 Ufl1 Arl6IP1 Odj CG10063 CG11158 MFS14 Nadsyn CG17139 CG11771 CG9393 Irp-1B CG42564 Pop5 CG1316 Qtzl Rlip CG1309 Zif
TH1 Cubn2 CG32829 Ephrin Syn1 CG2991 fln Tnpo-SR CG9240 Gem4c kermit Tudor-SN mRpL11 NC2beta CG14966 CG3246 Ppcs CG12948 Mhcl bs Inx5 rec CG32017 CG5853 CG18327
CG31855 polybromo Nup75 RpS14a grp CG1344 flfl CG31678 spn-A Kdm4B mRpS22 Cox17 Ada CG2147 Ugt35C1 CG32625 RtcB CG5946 CG5021 CG4880 CG4789 CG31898 Hr39 CG14464 HLH54F
dnd Ekar temp mRpL54 CG32061 BaraC wls dpr19 GlcT CG1648 Xrcc2 pigs flw tbrd-1 drpr CG4596 Usp14 mRpL34 CG10731 Neb-cGP CG4854 Wdr82 Sema1b O-fut1 CG12133
CG12288 TTLL5 Naa60 mtDNA-helicase CG11403 CG3760 CG1941 CG34305 wde CG2921 Teh3 Pus7 CG15653 CG1840 PolD3 PCNA2 Grip CG5273 CG1116 CG31523 FBgn0036615 MED11 CG14591 AQP wech
Gmap Uba5 CG8745 Mettl14 EMC2A mRpL2 srw NT5E-2 htk CG7857 rswl AcCoAS Pi3K92E CG32407 CG1638 Mipp2 Sptz tant Gycalpha99B CG15629 Tim9b CG11367 CG12945 CG34219 Adk2
Nhe3 CG34203 CG13694 HisT Hmt-1 Dlic capt Mpcp1 mRpL51 CG7275 mei-W68 Blos4 CG30103 Xpd CG7970 Piezo YL-1 CG17375 CG12849 CG15406 eIF2D CG12259 CG14907 Klp67A hiw
CG5758 CG4022 Grip75 CG1239 Syt7 Sfxn1-3 Cirl Fdx2 squ Abl CG7878 Mipp1 CG9992 Rab14 Als2 pigeon CG4080 CG5961 CG7741 Usp16-45 CG8245 Pglym78 Rev1 Men tHMG2
S-Lap3 dap CG8300 CG3860 VhaM9.7-b Rgk1 sals eIF1A CG11035 Rtel1 Opa1 csw Cont CG7182 qkr58E-1 CG34231 CG30095 CG33995 CG10764 CG5664 bin3 CG13380 Cks85A CG4872 Irbp18
CG3894 Tg CG31957 pad CG33178 CG11257 Mocs1 drm Nt5c CG5653 Nepl12 CG7322 CG18542 Uch-L5 cnir mRpS31 MED8 Dlish Rnp4F nemy CG7149 Atg6 Srg3 dtn ATPsynepsilonL
nopo CSN7 Vha100-1 Gr63a Lrr47 CG7328 Pez homer Mrp4 r ZnT86D TrpRS-m CG4768 AANATL5 ppk5 CG10465 Ent1 Pfrx Bulli CG31635 mars Dpm2 Mtch CG11034 CG2260
ave uncNacbeta Tsen15 CG1544 Mtl ArfGAP1 CG17127 Jra Tnpo SmydA-3 CG6665 AdipoR kune DUBAI CG4213 CG7227 neb CG5510 scf CG42455 CG14005 FBgn0036999 CG4676 Skp2 CG31287
Rpp25 Su(var)2-HP2 ast CG16989 CG9662 PMCA CG4069 Usp12-46 GAPcenA mth Bgb FBgn0261014 CG10584 MFS12 Rme-8 Manf smog CG30100 RpL24 RpL29 Cipc RpS2 CG1492 CG1582 GCS2alpha
Pka-R1 CG5913 ihog CG30392 CG15199 Coq6 hook RhoGDI CG16710 CG18190 LamC tai lig CG32533 SkpA Cnx99A CG8237 borr CG3634 CG13454 CG7222 CG34308 Ctl2 tay l(3)73Ah
RpS10a wap ck chn RpS18 Gs1 CG7889 Rbcn-3A CG33978 Kif3C stwl Obp47b chic mahe Vajk4 CG12851 ERR Tsp39D Cpr NUCB1 CG13623 CG10874 Dpit47 GstE14 Ance
Rai1 ras CG8478 Pisd HDAC6 CG5214 Trissin Ugt36A1 IntS10 CG6236 CG9436 D12 CG5327 lush CG17260 Or85f CG13901 Sld5 twr CG14075 CG4679 Urod CG2656 CG6178 Trpgamma
Polr2J Ufc1 Capr sced CG12877 RpL40 MED23 Tmem63 pps fz3 pzg neur Cp190 Bx42 CG32036 Abcd3 CG31612 Deaf1 CG18766 sn Naxd Dim1 CG12106 BNIP3 Gcna
Zfrp8 Tpt Flad1 Trmt6 Hipk CG12857 Targ1 Gyc89Da SCCRO l(1)G0289 CG11703 aux CG13358 Kr-h2 CG12375 Trf4-2 Blos2 Rpe Pits Rph alphaTub84B CG18273 Cox11 CG32147 Ravus
Hibch CG14561 rut CG7519 krz CG32547 CG6153 RhoGAPp190 Ogdh lama twf CG34447 CG5645 rin P5CDh1 CG15922 Dp Sans Snap24 dikar CG8372 ida CG6310 Trm7-34 CG34435
CG3527 FoxP nudC rdog CG31248 CG2493 PIG-F CG7166 Kots RpL7A CG9593 CG3520 CG32483 wcy Cluap1 sdt CysRS CG15083 CG42518 sun CG32448 CG7407 Slip1 CG2211 Rab2
pod1 Synj CASK Lamtor2 jb Hinfp thoc6 Hrb87F CG16952 beta3GalTII fmt Tctp bsk CG4743 Sk2 Pfdn6 RhoGAP54D Hsc70-3 enok CG13551 Ada1-1 Sur alpha-Man-IIa CG30423 FBgn0259705
Tango6 CG9171 elav nSyb Apc2 CG4210 png Tif-IA CG8726 CR31953 Nhe2 glec Rrp6 CG32813 chas CG31103 CG14932 CIAPIN1 gus CG9300 CG18731 RpL22 ND-MNLL SMC5 Rsph1
FBgn0015393 CG1827 CG32176 Mgat3 CG32537 CG3744 Naa80 CG12531 Atac2 IntS2 CG6689 RpS20 AP-1gamma CG34125 Ak1 COX8 asl nej CG42362 rngo CG12617 CG5039 Acyp2 Zip88E CG3163
Myd88 ana3 LSm-4 Argl mtgo CG9344 CG3156 TBC1D5 RAF2 blanks z CG13562 CG11698 CG5757 Xrp1 spen MED28 l(2)SH0834 dgt3 CG12091 CG17272 Pcd Dnaaf4 Acsl Pif1
Unc50 bora dnk CG32772 Rab5 nito foi Alas Clbn CG15525 Npc2f Sgf29 UK114 MED19 bys Sema1a CG17598 tth Mms19 Arl5 Rrp5 CG8547 Grx1 Catsup AMPKalpha
Rpt4 Sry-beta Pfdn4 Aef1 p115 UBL3 CG3534 CG1090 CG13365 mIF3 FBgn0027885 CG32820 rictor egh lcs CG9471 CG9784 PheRS-m CG34242 eIF3h Clamp CG11836 Fcp3C cdi CtBP
CG16903 CG4074 CG9396 e(y)2b Taf4 CG2790 CG6654 smg Ran CG15385 Rbbp5 CG16985 Wdr62 CG12773 Art4 Prosbeta4 CG10405 CG3808 CG31697 Eph CG2909 CG3556 MED22 CG7126 pn
Alg14 CG42365 CG4318 Gint3 CG5641 CG6700 mRpS23 LRR CheA56a Cnb Vha100-2 EbpIII Pus1 Idgf6 CG8206 cos Sas10 CG2129 CG5704 FBgn0038035 Tis11 ko Ank2 CG6685 CG17658
CG11920 ZnT35C Pex10 CG4572 Srx CycD CG31156 flr per Polr2I hyx Reg-5 corn CG13014 Tep4 spd-2 Cyp6v1 CG6610 CG32576 Evi5 CG4452 Golgin104 DAAM Tbc1d22 Glyp
CG30108 CG14971 CG31522 colt Jon65Ai CG9372 CG14292 CG34163 sel CG14722 CG16717 Leash lili mRRF1 CG31928 Dph5 CG18048 CG5447 Slu7 BI-1 Rbm13 Prp40 Rab40 CG14879 CG4822
CG3823 Dad CG42488 Hacd1 dop Tailor Nurf-38 CG11263 cona CG6144 Nmd3 CG5339 CG31674 Tmem214 FAM21 CG9389 mip130 Cht2 TRAM SERCA CG12057 FBgn0000054 CG13876 CG14186 Rad51D
Wdr24 Incenp Bx CG13306 Klp31E Gr59f Daxx RpS5a CG7264 CycK CG14135 EloA Ns3 Gr61a CG7168 CG9330 CHMP2B Kul CG3420 mIF2 CG30383 CG8195 Prosbeta7 LSm7 CG32214
Cdc50 Prx2 Myo61F CG10492 sra Cdc42 Spase25 CG14357 Hsp22 Josd eas CG2258 gukh CG15185 Atac3 Nup54 Prosalpha5 nenya Ir60e Drs NHP2 DJ-1alpha pie CG3740 CG3558
janB DnaJ-60 Rpn11 Vps60 CG7430 CG8915 GM130 CG11788 bwa wds Cpr65Ec Golgin245 shakB CAHbeta CG9444 CG11883 CG9986 CG34164 SdhA c(3)G CG11839 Buffy CG7730 GC1 ND-SGDH
spn-D und Mnn1 MICAL-like Shc CG34409 ND-13A spdi mRpL53 CG14270 Obp83b Orc5 Aladin CG8272 CG10939 Roc1a Su(var)205 Cyp1 dbe CG14963 Gdap2 bur Ubc4 CG14391 Arl2
cpx AP-2mu CG6878 Nup205 mei-P26 Debcl dob CG7137 FucT6 Nup98-96 CG13029 scat CG4045 for JhI-26 Dpck CG34423 Syx4 CG13177 Oxp FBgn0019947 CG5377 Cen crm mib2
VhaAC39-2 FBgn0035416 CG32708 Asap RluA-1 CG34150 JMJD4 Ythdc1 CG32115 Suv3 CR33221 CG8149 CG12576 CG17807 Xbp1 loco wmd CG7483 CG3168 CG6961 Ack-like CG4238 Lrrk CG14684 CG11030
Hsl nAChRalpha7 CG13016 sw CycG CG4301 CG4751 CG33331 gish CG3587 Lmpt CG31626 Cdc37 CG9288 Orc2 CG10576 CG30099 CG3505 QIL1 fzy Psf2 CG10834 beg Rab3 CG12848
Hyccin br Ask1 qkr58E-3 CG34293 Pep Sras CG18130 CG17224 CG6928 CG5577 CG33111 l(2)09851 CG9988 fend Ipp mino Rbf2 SREBP CG14483 CG15202 pippin VhaAC45 ND-15 CG34408
Balat mRpS26 mRpL36 CG5805 CG32409 CG14695 Ptp10D Csk CG30380 Fadd Tsp42Ea CG4020 mRpS17 RYBP CG1523 CG10041 FBgn0259234 CG14641 CG2246 CG6984 Zip99C BCL7-like Hcf Ptp52F Uck
RnpS1 Gk2 Galphai CG18530 fh mago ND-B14.7 Top1 Dhps Hph CG34315 vito Lamtor3 LPCAT BthD Prp5 larp UQCR-C1 CG13384 CG13895 mgr Hem CG30379 Mgat2 Elp6
RpL12 Cox10 GstT3 HSPC300 Pxn CG34133 ICA69 CG11597 CG31131 Naam CG12702 CG2519 ND-B16.6 Fkbp39 Mal-B2 CG12499 CG1896 ND-30 uno Pop1 CG12818 Sgsh tank CG6661 mRpS35
Wsck CG3679 CG2694 CG4259 CG7536 sle FBgn0014002 CG4972 cni Mis12 Rpn10 Regnase-1 mRpL40 CG9630 galectin FBgn0052500 Mvd mle CG7133 CG7369 CG10898 Cog7 CG8031 UQCR-14 CG6885
oaf CG7484 CG18808 Mgstl CstF50 CG7341 Not1 Sting FBXO11 Atg17 CG32444 CG11396 Ald1 Elp4 zuc UQCR-6.4 FBgn0261882 CG13813 CG6106 CG17068 Arl8 dmrt93B Zyx Snapin Eogt
e(y)2 Rpn13 Tspo Polr1B gol tara Pat1 Bre1 ValRS-m Lnk CG4645 CG15650 CG18004 Or2a Ote ReepB Alg2 eIF2beta beta-PheRS CG42788 TMEM216 Elp3 l(1)G0004 phtf OSCP1
CG9109 Sf3b5 bbg ovo mre11 CG32280 CG13784 SMC6 CG31643 Patr-1 Blm Atg10 JMJD5 Ssdp CG2614 CycT RpLP2 Pgant3 CG8093 Srp72 CG17002 wash CG33099 toc CG12744
CG4594 Nelf-E RpS15 CG3702 CG6066 CG8860 Vps50 CG17129 noi CG15317 FBgn0261353 c11.1 fz4 CG11638 CG8353 Tango10 Aptx eIF2Bbeta CG2972 CG5973 Chchd2 Nufip Ankle2 CG12301 Patj
pcs CREG Kap-alpha1 Ptp69D CG42537 Wnt5 slgA CG9646 dhd Fbl6 wek Unc-115a Drep2 tilB CG8006 CG17059 CG13896 tef CG14982 Idh3b CG8526 Targ3 Ublcp1 CG5235 Pi4KIIalpha
bip1 stau FBgn0028665 CG10809 CG33107 mu2 NAT1 CG30094 CG17777 CG31141 PIP4K CG17841 CG17982 tra CAH2 Roc2 Spf30 CG42379 RapGAP1 Hn CG12391 CG7646 CG2608 Cbp20 Tob
caly CG17029 Rnf11 slmb GIIIspla2 CG30471 Nf-YB CG10324 Gbs-70E CG8939 IKKbeta SelT ninaB pont Acadvl CG12054 PIG-Wb Sirup Elk Cyt-c1L Faf2 CG31373 Cenp-C Src42A Ciao1
CG15330 Dpm3 CG3776 cuff eIF3l Pbp95 HP6 Nin CHES-1-like FBgn0031308 CG15117 Golgin84 ttv CG4291 Tmem43 stac rig CycJ AlaRS trk Orai CG15760 MTF-1 CG14817 Atx-1
timeout CG10340 CG2100 Prp38 sgg CG32225 CG4565 CG9890 CG10089 Nxf3 CG33203 Dph3 CG16711 Nse4 CG16789 sau CG9667 Cog1 Atu snama Ilp8 CG17328 hyd CG10053 CG30033
CG33523 mRpL23 CG16868 Tsc1 CG31126 RhoGEF3 Tnks fs(1)h lncRNA:CR46499 CG5535 Hs2st Hsp60A CG6479 CG2218 shn Mul1 CR6900 Adar Tsen54 Nup93-2 ana1 CG31908 RanBP3 RanBPM CG42445
sea Top3beta nwk TFAM CG17778 Der-1 Mettl5 Z600 LanB2 Mink CG7239 CG13359 eca Cul5 CG11562 nanos nudE CG3436 mthl15 l(3)mbt Ski6 HIP-R CG3589 Ypel Sys1
slmo Sps2 CG5001 CG14968 Hmgs kin17 Rhau Cka CG9581 eRF3 jar CG15443 Spc25 hng1 E2f2 Atpalpha CG7546 Bhmt CG33303 wdn Slmap Wwox Ssrp sinu Claspin
Pmi cmet Argp fan Dsk RpS19a l(2)gd1 myd mus101 FBgn0053092 CG14818 CG15279 TTLL6B alph Moca-cyp Clic CG42399 alpha-Man-Ib CCT7 CG42615 Rgl shf CG33969 Rb97D ubl
CG10694 Agpat1 Tcs4 epsilonCOP G9a ATPCL CG15747 CG7218 RpL10 BHD FBgn0050497 Ufm1 CG9588 CG5323 Bcs1 CG11095 CG5004 EMC4 Prat PDCD-5 CG7071 Spn88Eb Argk1 Cul4 CG17065
CG42360 CG6282 FBgn0086899 Hydr2 CG1603 Saf6 rtv Fum2 CG11791 Mrtf RnrS Cftr CG32073 CG1513 stas CG8298 Coprox CG32679 Tsp96F Blos3 CG15456 ND-B22 CG14929 jigr1 ssp2
HnRNP-K dome CG11342 CG12929 Btnd CG6005 CG5568 PIG-P Kat60 mts CG9304 ball CG8565 CG30288 CG3704 CG6985 CG32436 Obp73a CG4658 Sil1 CG11414 ArgRS-m CG30398 Sf3b2 shams
slv Nipsnap CG7367 CG8500 qsm CG12081 CG8349 Past1 T3dh CG11583 MED24 Dark Sec63 CG14182 CG8950 CG14434 CG17715 Alp12 qin Larp4B Nep1 Nph CG11807 nbs Su(fu)
cpb mrt FBgn0028336 Uros2 Oatp58Dc CG14715 Gprk2 CG14965 Pp4-19C CG12299 CG31231 Trs23 sicily conu mus201 FBgn0032340 PIG-M GramD1B CG34298 Fis1 CG6330 RpS27A Hat1 Usp30 CG14450
CG9948 CG33461 Nlp CG34195 tyf CG14834 indra teq CG34174 heix sac Nup358 CG9706 CG1607 ms(3)76Cc beta4GalNAcTA eIF4G1 Pitslre Atg18b CG2059 CG10011 CG7272 Ino80 Fib Hpf1
c12.2 PPO3 CG31279 strat fs(1)K10 cl CG14805 sut1 mRpL4 CG31793 Sdhaf3 RpS14b Nnf1b CG6709 Nop10 Scox Cul2 Atg14 bgcn PolI CG33090 Gnpat eIF4EHP FBgn0259700 Nrx-IV
trx Sec20 simj Ttc7 SdhB Synd CG13766 CG4199 PIG-H Dus2 Pld3 mthl4 CG14174 uri mei-38 Ntmt Obp28a mEFTu1 Ist1 CG14302 Mat89Ba CG10934 Dtd CG42382 RpS13
Sam-S P5cr-2 Pdhb Asph Nadk1b bcd NSD CG10470 Bub1 CG17568 fd19B CG12241 Pnn Ir76a ATP8A Rpn3 MetRS CSN5 Polr2K U3-55K CG32579 cnc Tmep alphaCOP CG16734
CG7565 FBgn0024977 CG14260 Cdc45 Vps28 O-fut2 SrpRbeta DPCoAC yellow-d2 Nup133 Dpy-30L1 Taf1 crq CG3448 ND-19 Rbf TM9SF3 rho-4 Pyroxd1 ATPsynCF6 Irp-1A srl MED9 otu CG9752
Aprt CG31021 fry CG42568 Trpml CG10137 CG5346 qtc CG42381 CG6678 CG31415 RpL4 nop5 Pgd CG13751 Vps13B Dhc36C CG13334 CG5026 Hrb98DE sd Mrp5 CG2004 CG14615 Tango4
x16 ERp44 adp p24-2 HP5 CG12123 Mdh2 Saysd1 CG14657 alpha-Man-Ia FBgn0267727 cin CG7213 faf WRNexo CG13248 LTV1 CG8064 Rtca Paip1 wrd PAPLA1 Dcr-2 CG17217 PGRP-LC
Surf4 RpL27 His3.3A nst CG17612 FBgn0083984 Hcs tty Ppt1 CG17721 Set2 CG10681 RpL41 CG17271 Not10 Acbp1 Nubp1 ox papi CG13893 CG13185 CG2003 Gasz CG34357 CG3065
Rassf Icmt CG11885 Cam alpha-Man-IIb mlt D19A Elba2 hog Fbxl4 CG3437 wfs1 thr Pect conv aft RabX6 PIG-O CG1847 daed CG32486 CG2747 CG5742 Polr3F Dso2
ATPsynB CG7745 CG10163 dbr CG6324 FBgn0033075 cora CG34194 Mfe2 Ip6k Tbc1d15-17 Enoph CG14478 bic Cdk12 pnt CG13630 CG10098 Lpin Trl CG8326 Pus10 nsl1 Hexim FBgn0000556
CG34180 CG3191 hlk Reck CG1662 CG9853 CG3597 Taf13 CG11454 DIP-epsilon CysRS-m CG11964 CG18131 RabGGTa atms ssp6 SP1029 oys Zasp52 Vps4 ZnT77C Gapdh2 rho-5 CG34232 GMF
Aldh-III CG42487 Pym RpLP1 CG12547 tsu trbd GILT1 MESR4 FBgn0052226 CG8435 FBgn0283462 PyK Gbeta13F His2Av CG7692 FeCH CG14667 cyp33 Dgat2 Chmp1 His4r CheA86a KrT95D NELF-B
dpa prel CG17528 Mgat1 CG13531 Rpn12 Tgt spn-B Jheh1 Rpt6 slif neo CG3732 CG14285 CG32590 CG32640 Inx2 CG4949 RpS26 puf Wdr92 miple1 CG4896 CG31546 Tsp97E
Scsalpha2 MP1 cad Prps CG8032 CG14253 CG3008 CG3198 CG30427 p38b CG10132 CG15930 GLS Amt alc vret DIP2 f-cup CG30015 Samtor Rap1 FBgn0265434 CG12219 CG11134 ssh
Ufsp1 Ankrd49 Bsg CG12213 Msp300 CG14229 CG18661 CG42380 CG8646 CG13074 SC35 Mcm6 CG5262 CG7156 Git CG10927 GstE12 tub mrva CG13364 CG7912 l(2)34Fc Ctu2 Seipin FBgn0259247
Amun Sec61gamma CG12253 Pvr CG7920 mld Cys Topors Nepl3 CG9485 CG33093 CG12520 CYLD Ptpmeg2 Hip14 CG13148 Dcr-1 Prp4k tinc CG8407 CG14650 Spt3 ghi CG1103 CG34280
CG2617 spi RpL21 CG14767 CG13123 thoc5 CG7840 CG9915 NiPp1 CG12129 Rad60 rempA CG13367 spin CG10222 CG6191 CG33672 TP53INP CG10674 CG3342 Alg12 CG32212 MICU3 eIF4H1 RpS7
CG34348 FBgn0029173 Pdp MED26 shop promL Mocs2B Secp43 psidin Arl6 CG5498 Amnionless Ndf hiro CG32354 l(2)k10201 CG6659 Syx6 ATPsynF CG15011 PolD1 aop Socs44A CG4404 CG8924
Vang Corp pbl CG8012 Polr2M Rhp Sfxn2 CG6511 CG30109 RFeSP CG6766 stil CtsL4 CG12379 alpha-Est10 Ntf-2r RpL8 PolG2 FIG4 Myo31DF Brf Shmt Cdk5 FBgn0267912 PrBP
cm ca vers eIF3k JIL-1 Ir54a Gr94a Tango14 Mo25 barc CG6465 Tsen2 Upf2 mora HisCl1 NijC Tom20 SerRS Lk6 bib NijB ari-2 Grip163 mdlc cid
PhKgamma wkd mRpS29 Hsp83 CG11164 arm poe sgll Stam BORCS5 pira l(2)34Fd Polr2A Dscam4 crim CG42542 pum stck CG6650 SdhD CG15387 Pi4KIIIalpha PTP-ER mxc Rh5
Obp19d cag CG4610 CG5174 CG33981 Rpp20 CG10907 CG10433 mRpL38 FBgn0019643 FBgn0259196 Tasp1 X11L mRpL39 Atg5 CG10469 Mtmr6 Vha68-2 CG31955 Or9a Lime CG17294 mRpS21 p38c CG7215
ATPsynE CG11333 CG6583 CG33235 CG34279 Fcp1 Pis CG1635 lt l(3)neo38 MESK2 CG4970 AkhR Zw Uba2 CG32816 Ets98B Rabex-5 Smyd4-4 CG15908 Cog2 mRpL10 DENR stumps Sar1
Rab8 CG12204 dj-1beta CG15446 CR10102 velo Pak3 pon Dcp-1 CG7766 BuGZ CG11076 M1BP CG12883 CG32318 gdl emb CG34012 Irbp CG3698 Pstk sesB Rab39 CG30323 Cdk4
SppL FBgn0036660 RhoGAP93B CG31441 AsnRS-m Cyp313a4 CG15356 MFS16 coro Dad1 CG8673 CG5412 mud Pgant6 Nuf2 Mettl3 Zcchc7 Rubicon CG13585 Apt1 RpL23A CG3045 nrv2 inc hd
Alg7 Amacr CR33255 CanB CG6724 sage cue Flo1 yki Fak CG9536 Cisd2 Dso1 CG11882 Unc-115b MKP-4 Fit2 CG1677 kuk HLH4C CG34446 CG7220 UGP FBgn0022246 Actbeta
CG6769 CG14642 Bem46 CG13949 Hsf Arc42 Sec71 Arp53D Nak Usp39 Vha68-1 CG5532 PNKP CG13605 mRpL45 Smg5 CG30105 CG11089 CG1231 Snap29 tefu nuf RpL34b CG42394 Rab23
CG34404 brn glob1 CG32982 ND-B12 CG15336 Mgat4a RASSF8 CG4586 Pi3K21B RpL9 CG11737 CG30414 CG31751 CG17490 CG10804 EloB Nasp GILT3 CG4049 Smu1 Rbpn-5 CG14721 stg Dyb
CG7394 FBgn0259917 Ddx1 E(var)3-9 Ppcdc unc-119 CG9945 GAA1 Vamp7 mnd DCP1 CG6230 CG32221 CG17652 CG6015 Obp84a PIG-Wa CG31174 eEF1delta CG2186 CG5167 Fip1 clu CG16957 DppIII
Lgr4 CG13032 Nxt1 Prosbeta2R2 trbl CG34296 CG11360 HPS1 Nelf-A Afti zda MAN1 CG1801 Stlk Mical Rox8 Nepl19 Agpat3 CG9776 CG4250 Rip11 CG4390 SerRS-m Sec8 imd
bc10 DhpD tapas CG3703 Pi3K68D Art1 CG31642 Miga TM9SF2 CG8892 Sox102F CG17593 ttk mor msl-2 CG9231 CG7600 Gen Rpt1 BORCS7 CG14757 bcn92 CG7049 CG6495 her
Tep3 GalT1 CG6180 Drep4 CG15386 inaE Herp aus CG18764 CG31805 Ppox Txl Syb CG10274 RpL38 Det miple2 COX5B PolQ Drat Polr1F Dsor1 CDK2AP1 shu CG34115
mRpL21 Sec31 Cul3 Wdr37 car Hen1 Grip84 CG42588 p23 CG17202 Echs1 GatA CG6294 Polr1C fdl P5cr lncRNA:CR32582 Fign CG42489 Sara pyd Psf3 Gabat boca CG1824
CG11899 gce CG7550 Tace CG12395 beta'COP ND-18 a10 Alp1 CG7276 Boh2 Cals csul Dhit sno Pask CG13689 GstT4 Npc2b CG2924 Scamp CG10494 mtSSB CG15705 alpha-Spec
Spred Sec6 MtnA Rrp46 CG32066 CG34116 Ugt317A1 anne CG17855 Orp8 CG10208 CG31624 mr Marf CG33228 CG18262 mahj gcl atos cindr cyst P58IPK CG42371 ash1 CG10337
CG6693 CG10467 fu Dhx15 Chd64 Cht8 CG16721 tko CG13563 Ifrd1 Dis3 Prim1 CG30183 CaBP1 Trx2 Vps16B Zip42C.1 zetaCOP sl HINT1 Prp6 SelR Rpn8 Ugalt CG3662
Diap1 CdGAPr Rat1 eEFSec
